C2c-C2y:N2b+*-*+O7x:C2b+C2b-C2b+C2x; O6a-O7x:*-C2y:C6a-C7x
KEGG reaction class RC03051 (atom-type changes at the reaction centre, the different atoms and the matched atoms)

Substrate-product pairs:
2-Oxo-3-(5-oxofuran-2-ylidene)propanoate / 4-Nitro-6-oxohepta-2,4-dienedioate

Reactions:
4-Nitro-6-oxohepta-2,4-dienedioate <=> 2-Oxo-3-(5-oxofuran-2-ylidene)propanoate + Nitrite (R10111)
